McKusick-Kaufman syndrome
KEGG disease H02180
Category: Congenital malformation

McKusick-Kaufman syndrome (MKKS) is a rare, autosomal recessive syndrome reported mainly in infants and is characterised by vaginal atresia with hydrometrocolpos, postaxial polydactyly, and congenital heart defect. It is caused by mutations in the MKKS gene, that encodes centrosome-shuttling protein.

Genes
MKKS (MKKS centrosomal shuttling protein)

Classification
Human diseases in ICD-11 classification > 20 Developmental anomalies > Multiple developmental anomalies or syndromes > LD2F  Syndromes with multiple structural anomalies, without predominant body system involvement

Cross-references
ICD-11: LD2F.1Y
MeSH: C538159
OMIM: 236700

References
David A et al. Hydrometrocolpos and polydactyly: a common neonatal presentation of Bardet-Biedl and McKusick-Kaufman syndromes. J Med Genet 36:599-603 (1999) doi:10.1136/jmg.36.8.599
Slavotinek AM et al. Mutation analysis of the MKKS gene in McKusick-Kaufman syndrome and selected Bardet-Biedl syndrome patients. Hum Genet 110:561-7 (2002) doi:10.1007/s00439-002-0733-3
Hirayama S et al. MKKS is a centrosome-shuttling protein degraded by disease-causing mutations via CHIP-mediated ubiquitination. Mol Biol Cell 19:899-911 (2008) doi:10.1091/mbc.e07-07-0631
